Organism: Plasmodium falciparum 3D7
Source: Malaria Parasite Metabolic Pathways (MPMP)

Roles in the map and the genes that fill them:
- L10: PF3D7_1414300 (60S ribosomal protein L10, putative)
- L3: PF3D7_1027800 (60S ribosomal protein L3)
- L5: PF3D7_1424100 (60S ribosomal protein L5, putative)
- Lsg1 (EC 3.6.5.1): PF3D7_1431300 (large subunit GTPase 1, putative)
- Nmd3: PF3D7_0729300 (60S ribosomal export protein NMD3, putative)
- Rrb1: PF3D7_0816000 (ribosome assembly protein RRB1, putative)
- S3: PF3D7_1465900 (40S ribosomal protein S3)
- Sqt1: PF3D7_1146000 (ribosome assembly protein 4, putative)
- Syo1: PF3D7_0911300 (cysteine repeat modular protein 1)
- Yar1: PF3D7_0825100 (conserved Plasmodium protein, unknown function)

This is the pathway Co-translational capturing of selected ribosomal proteins by their dedicated chaperones

Category: Genetic Information Processing > Translation
